Subunit: BPGM
Organism: Homo sapiens

Complexes listed under this subunit:
BPGM x2 [PDB; PDB:7n3r, PDB:2h52, PDB:2a9j, PDB:2hhj, PDB:2h4z, PDB:7thi, PDB:8x2s, PDB:2h4x]